Sulfated Polysaccharides From Gracilaria gracilis (Red Seaweed) Restores Testicular Glucose Metabolism by Improving FSH and Insulin Signaling in Rats With Type 2 Diabetes
Sulfated Polysaccharides From Gracilaria gracilis (Red Seaweed) Restores Testicular Glucose Metabolism by Improving FSH and Insulin Signaling in Rats With Type 2 Diabetes. Ochuko L. Erukainure, et al. Mol Nutr Food Res. 2025 Oct 05;69(23). PMC12666744, F14

Schematic pathway summarizing the effect of SPCs on T2D‐mediated testicular dysfunction

Possible Homo sapiens genes, matched automatically to the figure's text: BRD2, CGA, FSHB, RS1, DDI2, SLC2A4, HK1, GCK, HK2, HK3, GLO1, ATP8A2
